Mitotic_checkpoint
Type: phenotype
Organism: Homo sapiens
Identifier: SIGNOR-PH28

Curated causal relations that act on it:
- APC-c (complex: CDC27, CDC16, CDC26, ANAPC13, ANAPC1, ANAPC11, CDC23, ANAPC7, ANAPC5, ANAPC4, ANAPC2, ANAPC10) up-regulates Mitotic_checkpoint (phenotype) (indirect).
  Evidence (PMID 25092294; Homo sapiens): We then found that the joint action of TRIP13 and p31comet also promotes MCC disassembly, releases APC/C from checkpoint inhibition, and inactivates the mitotic checkpoint.
- BUB1 (Mitotic checkpoint serine/threonine-protein kinase BUB1) up-regulates Mitotic_checkpoint (phenotype) (indirect).
  Evidence (PMID 20888775; Homo sapiens): The multidomain protein kinases bub1 and bubr1 (mad3 in yeast, worms and plants) are central components of the mitotic checkpoint for spindle assembly (sac)
- BUB1B (Mitotic checkpoint serine/threonine-protein kinase BUB1 beta) up-regulates Mitotic_checkpoint (phenotype) (indirect).
  Evidence (PMID 20888775; Homo sapiens): The multidomain protein kinases bub1 and bubr1 (mad3 in yeast, worms and plants) are central components of the mitotic checkpoint for spindle assembly (sac)
- MRE11/RAD50/NBS1 (complex: NBN, MRE11, RAD50) up-regulates Mitotic_checkpoint (phenotype) (indirect).
  Evidence (PMID 17713585): The mre11_rad50_nbs1 (mrn) complex is among the earliest respondents to dna double-strand breaks (dsbs). Current emerging structural and biological evidence suggests that MRN has 3 coupled critical roles in DSB sensing, stabilization, signaling, and effector scaffolding: (1) expeditious establishment of protein--nucleic acid tethering scaffolds for the recognition and stabilization of DSBs; (2) initiation of DSB sensing, cell-cycle checkpoint signaling cascades, and establishment of epigenetic marks via the ATM kinase; and (3) functional regulation of chromatin remodeling in the vicinity of a DSB.
- CyclinB/CDK1 (complex: CDK1, CCNB1) down-regulates Mitotic_checkpoint (phenotype) (indirect).
  Evidence (PMID 15549093): The critical target of the G2 checkpoint is the mitosis-promoting activity of the cyclin B/CDK1 kinase, whose activation after various stresses is inhibited by ATM/ATR, CHK1/CHK2 and/or p38-kinase-mediated subcellular sequestration, degradation and/or inhibition of the CDC25 family of phosphatases that normally activate CDK1 at the G2/M boundary
- KIF2B (Kinesin-like protein KIF2B) down-regulates Mitotic_checkpoint (phenotype) (indirect).
  Evidence (PMID 22535524; Homo sapiens): The protein astrin has been shown to remove Kif2b from kinetochores in metaphase through competitive binding of CLASP1 (Manning et al., 2010 blue right-pointing triangle). During prometaphase, Aurora B kinase activity prevents astrin from localizing to kinetochores (Manning et al., 2010 blue right-pointing triangle; Schmidt et al., 2010 blue right-pointing triangle). This permits Kif2b to localize to kinetochores to destabilize k-MT attachments to execute error correction through Plk1-dependent recruitment and activation.
- UBE2C (Ubiquitin-conjugating enzyme E2 C) down-regulates Mitotic_checkpoint (phenotype) (indirect).
  Evidence (PMID 19632176; Homo sapiens): The evolution of prostate cancer from an androgen-dependent state (ADPCa) to one that is androgen-independent (AIPCa) marks its lethal progression. The androgen receptor (AR) is essential in both, though its function in AIPCa is poorly understood. We have defined the direct AR-dependent target genes in both AIPCa and ADPCa by generating AR-dependent gene expression profiles and AR cistromes. In contrast to ADPCa, AR selectively up-regulates M-phase cell cycle genes in AIPCa including UBE2C, a gene that inactivates the M-phase checkpoint.